Left side:
- N(omega)-methyl-L-arginine [(2S)-2-ammonio-5-{[iminio(methylamino)methyl]amino}pentanoate] (inside): CHEBI:114953; formula C7H17N4O2, charge 1; SMILES CNC(=[NH2+])NCCC[C@H]([NH3+])C(=O)[O-]
- L-arginine [L-argininium(1+)] (outside): CHEBI:32682; formula C6H15N4O2, charge 1; SMILES NC(=[NH2+])NCCC[C@H]([NH3+])C(=O)[O-]
Right side:
- N(omega)-methyl-L-arginine [(2S)-2-ammonio-5-{[iminio(methylamino)methyl]amino}pentanoate] (outside): CHEBI:114953; formula C7H17N4O2, charge 1; SMILES CNC(=[NH2+])NCCC[C@H]([NH3+])C(=O)[O-]
- L-arginine [L-argininium(1+)] (inside): CHEBI:32682; formula C6H15N4O2, charge 1; SMILES NC(=[NH2+])NCCC[C@H]([NH3+])C(=O)[O-]
Reaction SMILES (left to right): CNC(=[NH2+])NCCC[C@H]([NH3+])C(=O)[O-].NC(=[NH2+])NCCC[C@H]([NH3+])C(=O)[O-]>>CNC(=[NH2+])NCCC[C@H]([NH3+])C(=O)[O-].NC(=[NH2+])NCCC[C@H]([NH3+])C(=O)[O-]
Status: approved, transport across a membrane, chemically balanced.

Enzymes curated in Swiss-Prot (4 proteins, 4 organisms):
- Homo sapiens (Human): SLC25A29, Mitochondrial basic amino acids transporter (Q8N8R3; experimental; PMID:24652292)
- Bos taurus (Bovine): SLC25A29, Mitochondrial basic amino acids transporter (Q08DK7; by similarity)
- Mus musculus (Mouse): Slc25a29, Mitochondrial basic amino acids transporter (Q8BL03; by similarity)
- Rattus norvegicus (Rat): Slc25a29, Mitochondrial basic amino acids transporter (Q5HZE0; by similarity)

Literature: PMID:24652292

These participants make up RHEA:72803: N(omega)-methyl-L-arginine(in) + L-arginine(out) = N(omega)-methyl-L-arginine(out) + L-arginine(in)
